EC 2.1.1.185: 23S rRNA (guanosine2251-2'-O)-methyltransferase (BRENDA)
Reaction: S-adenosyl-L-methionine + guanosine2251 in 23S rRNA = S-adenosyl-L-homocysteine + 2'-O-methylguanosine2251 in 23S rRNA
Class: Transferases > Transferring one-carbon groups > Methyltransferases
Synonyms: 23S rRNA methyltransferase, rlmB, rRNA Gm2251 methyltransferase, yifH

Protein in Escherichia coli: rlmB (P63177) [Lövgren 2001, Michel 2002]
Natural substrates and products in Escherichia coli: S-adenosyl-L-methionine + guanosine2251 in 23S rRNA -> S-adenosyl-L-homocysteine + 2'-O-methylguanosine2251 in 23S rRNA (the enzyme is essential for formation of Gm2251 in 23S rRNA but not for ribosome maturation in Escherichia coli) [Lövgren 2001]
Substrates and products in Escherichia coli: S-adenosyl-L-methionine + guanosine2251 in 23S rRNA -> S-adenosyl-L-homocysteine + 2'-O-methylguanosine2251 in 23S rRNA [Lövgren 2001]
Cofactors in Escherichia coli: S-adenosyl-L-methionine (RlmB displays a AdoMet binding site located in the divergent C-terminal half of the catalytic domain) [Michel 2002]
Function in Escherichia coli: malfunction (a DELTArlmB mutant lacks 2'-O-methylguanosine in 23S rRNA, the mutant does not show any ribosome assembly defects and is not outgrown by a wild-type strain even after 120 cell mass doublings) [Lövgren 2001]
Variants in Escherichia coli: a DELTArlmB mutant lacks 2'-O-methylguanosine in 23S rRNA, the mutant does not show any ribosome assembly defects and is not outgrown by a wild-type strain even after 120 cell mass doublings [Lövgren 2001]
Subunits in Escherichia coli: dimer (2 * 29000) [Michel 2002]
Molecular weight in Escherichia coli: 29000 Da (2 * 29000) [Michel 2002]; 60000 Da (gel filtration) [Michel 2002]
Crystal structure in Escherichia coli: sparse matrix screening by hanging drop vapor diffusion, crystal structure of this 2'O-methyltransferase has been determined at 2.5 A resolution [Michel 2002]
Names used in Escherichia coli: rlmB [Lövgren 2001, Michel 2002]; rRNA Gm2251 methyltransferase [Lövgren 2001]; yifH [Lövgren 2001]; 23S rRNA methyltransferase [Michel 2002]

References:
[Lövgren 2001] Lövgren, J.M.; Wikström, P.M. The rlmB gene is essential for formation of Gm2251 in 23S rRNA but not for ribosome maturation in Escherichia coli (2001), J. Bacteriol., 183, 6957-6960.
[Michel 2002] Michel, G.; Sauve, V.; Larocque, R.; Li, Y.; Matte, A.; Cygler, M. The structure of the RlmB 23S rRNA methyltransferase reveals a new methyltransferase fold with a unique knot (2002), Structure, 10, 1303-1315.